7,8-dihydroneopterin triphosphate biosynthesis in Xanthomonas campestris pv. campestris (strain B100)

Class: Cofactor biosynthesis

Sub-pathway: 7,8-dihydroneopterin triphosphate from GTP
Step 1 of 1: GTP cyclohydrolase FolE2, gene folE2 (xcc-b100_2498), UniProt B0RTU4, EC 3.5.4.16
  GTP + H2O = 7,8-dihydroneopterin 3'-triphosphate + formate + H(+) [RHEA:17473]
  Function: Converts GTP to 7,8-dihydroneopterin triphosphate.
  Evidence for the pathway: by sequence model
